Organism: Homo sapiens
Source: CollecTRI2 (part 2 of 7)
Regulator class: DNA-binding transcription factor
Content: signed links from curated resources and from text mining of abstracts (ExTRI2); counts in brackets are statements of an increase or a decrease

Activated targets, continued:
- CHGA (chromogranin A): ExTRI2 (2 up, 1 down); PMID 37935328, 37246623
- CHI3L1: ExTRI2 (2 up, 0 down); PMID 25681350, 23451236
- CHIA: ExTRI2; PMID 33828480
- CHL1: ExTRI2; PMID 19672967
- CHP1: ExTRI2; PMID 9781666, 25527634, 11244505
- CHST2: ExTRI2 (4 up, 0 down); PMID 22446378, 18849568
- CHUK: ExTRI2 (7 up, 7 down); PMID 22290291, 24215713, 19728335, 32687454, 37847185, 37605307, 30119182, 20501937 and 9 more
- CIITA: ExTRI2 (2 up, 0 down); PMID 21481937, 11675374, 21216962
- CITED2: ExTRI2; PMID 21098220
- CKLF: ExTRI2 (2 up, 0 down); PMID 34385606
- CLDN1: ExTRI2 (5 up, 4 down); PMID 29524521, 28292027, 29635128, 25562426, 37526282, 25959385, 37761113, 27487982 and 2 more
- CLDN2: ExTRI2 (7 up, 1 down); PMID 28057758, 30289450, 29597147, 28608828, 28073341
- CLDN3: ExTRI2; PMID 33439776
- CLDN4 (claudin 4): ExTRI2; PMID 37643553
- CLDN7: ExTRI2 (4 up, 0 down); PMID 20077120, 32093310
- CLEC4E: ExTRI2 (6 up, 0 down); PMID 28017324, 21282371, 25202022
- CLIC4: ExTRI2; PMID 15695400
- CLPP: ExTRI2; PMID 33428903
- CLSPN: ExTRI2; PMID 20657549, 35334531
- CLSTN2: ExTRI2; PMID 17341303
- CLU: ExTRI2; PMID 12221085, 16157419
- CMIP: ExTRI2; PMID 19019440, 22507836
- CMPK1: ExTRI2; PMID 23161002
- CNR1: ExTRI2 (3 up, 0 down); PMID 18287809, 21525939, 25704169
- CNR2: ExTRI2 (2 up, 0 down); PMID 11483210, 25704169, 21525939
- COL11A2: ExTRI2 (3 up, 1 down); PMID 31703572, 22129539, 28108625, 27470347
- COL18A1: ExTRI2 (3 up, 0 down); PMID 25902165
- COL1A2: ExTRI2 (4 up, 4 down); PMID 14722113, 10201951, 14603527, 12393755, 29927450, 38059912, 12393033, 17538965 and 1 more
- COL5A1: ExTRI2; PMID 34687046
- COL5A3: ExTRI2; PMID 34687046
- COL7A1: ExTRI2; PMID 10086338
- COMMD3: ExTRI2; PMID 36092163
- COMMD7: ExTRI2 (2 up, 0 down); PMID 27129158
- COPS5: ExTRI2; PMID 27960080
- COPS8: ExTRI2; PMID 28423737
- COQ7 (coenzyme Q7, hydroxylase): ExTRI2; PMID 19390650
- COX4I1: ExTRI2; PMID 29500959
- CP: ExTRI2 (2 up, 0 down); PMID 20727382, 35663475
- CPB2: ExTRI2; PMID 22217421
- CPE (carboxypeptidase E): ExTRI2; PMID 25374060
- CPNE7: ExTRI2; PMID 34650058
- CR2: ExTRI2; PMID 17140663, 17513763
- CREB1: ExTRI2 (7 up, 2 down); PMID 10585438, 29083535, 29104484, 11988318, 26635523, 23407882, 12471138
- CREB3: ExTRI2 (3 up, 0 down); PMID 25077563, 17296613
- CREB3L3: ExTRI2; PMID 25873397
- CREBBP: ExTRI2; PMID 6799258
- CRH: ExTRI2, NTNU Curated (10 up, 0 down); PMID 22734038, 25771405, 23239753, 29374256, 26751383, 26307012, 30642670, 25926400 and 1 more
- CRHR1: ExTRI2; PMID 20233629
- CRP (C-reactive protein): ExTRI2 (41 up, 2 down); PMID 12667216, 20119859, 16116232, 36946778, 30633345, 19398609, 17652082, 12867288 and 19 more
- CRYZ: ExTRI2 (2 up, 0 down); PMID 15548947
- CSF1: ExTRI2 (32 up, 3 down); PMID 9278333, 1883525, 15792809, 18566389, 17922812, 21181166, 8515075, 21895511 and 22 more
- CSF2: ExTRI2, NTNU Curated (83 up, 4 down); PMID 21071440, 23079711, 21822313, 2406568, 24899500, 21831442, 31581558, 7789482 and 88 more
- CSF3: ExTRI2 (29 up, 0 down); PMID 19570854, 17228364, 12708493, 26114754, 20809699, 22843381, 24239845, 29078142 and 19 more
- CSH1: ExTRI2; PMID 25150190
- CTCF: ExTRI2 (2 up, 1 down); PMID 24393203, 17583694, 23843455, 20110362, 21912613
- CTH: ExTRI2 (8 up, 1 down); PMID 29044685, 26631093, 31984539, 24866963, 23872072, 23877364
- CTHRC1: ExTRI2; PMID 25263696
- CTNNB1: ExTRI2 (14 up, 9 down); PMID 25175023, 24712725, 21610149, 26996564, 20199390, 31487049, 28731277, 26060255 and 14 more
- CTPS1: ExTRI2; PMID 34281398
- CTRL: ExTRI2; PMID 12915888
- CTSB: ExTRI2 (9 up, 3 down); PMID 17442971, 15102937, 27039805, 18598236, 26940200, 17849265, 35291620, 17195214 and 1 more
- CTSK: ExTRI2 (12 up, 2 down); PMID 15381721, 35082271, 26760306, 31937805, 21960547, 38014468, 29908722, 16267019 and 2 more
- CTSL (cathepsin L): ExTRI2; PMID 25629551, 16928772, 26876299
- CTSS: ExTRI2 (3 up, 0 down); PMID 36982499, 34208434
- CTTN: ExTRI2; PMID 16652145
- CUL4A: ExTRI2; PMID 35193967
- CUL5: ExTRI2; PMID 28983072
- CUL7: ExTRI2; PMID 32252802
- CX3CL1: ExTRI2 (36 up, 1 down); PMID 23026294, 15111313, 18230685, 18436581, 14514721, 26310926, 29867042, 24362517 and 20 more
- CXCL1: ExTRI2, TFactS (71 up, 4 down); PMID 21822313, 26252654, 10096573, 33979551, 28960786, 21159881, 27754355, 17395010 and 77 more
- CXCL10: ExTRI2 (149 up, 7 down); PMID 26895737, 21062959, 21945666, 28065589, 20164184, 16282450, 25941940, 37487374 and 132 more
- CXCL11: ExTRI2 (13 up, 0 down); PMID 11591697, 26901772, 17202361, 17274000, 30744691, 19939453, 20650898, 36935549 and 2 more
- CXCL12: ExTRI2, CytReg, GEREDB (25 up, 4 down); PMID 15470505, 20923761, 29909021, 23311761, 23042611, 25043127, 24929539, 19502791 and 17 more
- CXCL13: ExTRI2, CytReg (12 up, 0 down); PMID 17900530, 15470505, 19502791, 32213567, 35549409, 33894331, 19807029, 19251935 and 3 more
- CXCL16: ExTRI2 (11 up, 0 down); PMID 29326688, 16410312, 17258089, 29800106, 22278019, 22396537, 30710793, 25345539 and 3 more
- CXCL2: ExTRI2, TFactS (24 up, 1 down); PMID 33979551, 24728725, 27754355, 28855340, 16227229, 17363596, 7688736, 14742634 and 23 more
- CXCL3: ExTRI2 (110 up, 4 down); PMID 33609307, 11259370, 15132979, 14597166, 22144489, 18199646, 29643149, 24580964 and 92 more
- CXCL5: ExTRI2 (16 up, 0 down); PMID 32416730, 20811049, 21282514, 34237033, 31636124, 27737879, 30429105, 33802402 and 9 more
- CXCL6: ExTRI2 (5 up, 0 down); PMID 30634975, 32416730, 16721367, 34049975, 22157716, 36624683, 20816834
- CXCL8: ExTRI2, NTNU Curated (1424 up, 62 down); PMID 17823304, 21822313, 19064727, 28574503, 12505195, 16870149, 22685373, 9830008 and 1338 more
- CXCL9: ExTRI2 (24 up, 1 down); PMID 20119859, 12946268, 19157479, 12403783, 15154616, 22676364, 12226082, 32198421 and 14 more
- CXCR1: ExTRI2 (6 up, 1 down); PMID 24770886, 17533374, 37567327, 37207443, 32248596, 29256349, 22157716
- CXCR2: ExTRI2 (9 up, 0 down); PMID 17533374, 20870895, 18555777, 29705238, 20519647, 35262949, 34911941, 29256349 and 1 more
- CXCR3: ExTRI2 (5 up, 0 down); PMID 30177620, 15249208
- CXCR4: ExTRI2 (87 up, 7 down); PMID 32881844, 29453972, 12690099, 24511119, 20157762, 25527973, 16840440, 30013077 and 68 more
- CXCR5: ExTRI2 (7 up, 0 down); PMID 32802892, 9786883, 35273149, 24732574, 25786345, 27909439
- CXCR6: ExTRI2 (3 up, 0 down); PMID 25345539, 17178924, 31199046
- CYBA: ExTRI2 (4 up, 1 down); PMID 18523147, 26108185, 26297216, 33675999, 24352801
- CYBB: ExTRI2 (23 up, 3 down); PMID 18523147, 33615888, 25752509, 33757467, 16407283, 23306835, 23386616, 36996623 and 13 more
- CYCS: ExTRI2 (2 up, 0 down); PMID 28276104, 15326191, 30765600, 27084536
- CYP19A1: ExTRI2 (10 up, 5 down); PMID 33776924, 23485457, 15459115, 23880231, 17049843, 31992765, 21372033, 34971586 and 1 more
- CYP1B1: ExTRI2 (5 up, 0 down); PMID 18396263, 29232759, 32260461, 35217024
- CYP24A1: ExTRI2 (5 up, 0 down); PMID 26567049, 36255661
- CYP3A7: ExTRI2; PMID 19275551, 11495920
- CYP4B1: NTNU Curated; PMID 15048876
- DCN: ExTRI2 (5 up, 0 down); PMID 22414830, 12221085, 9089489
- DCST1: ExTRI2; PMID 34414241
- DCSTAMP: ExTRI2 (3 up, 0 down); PMID 20515776, 17402846, 33182361
- DDAH2: ExTRI2 (2 up, 0 down); PMID 33335577
- DDIT4: ExTRI2 (2 up, 0 down); PMID 25359525, 34730176, 26296313, 17039268
- DDR2: ExTRI2; PMID 26772530
- DDX20: ExTRI2; PMID 25083991
- DEDD: ExTRI2; PMID 11346652
- DEFA1: ExTRI2; PMID 37254949
- DEFB1: ExTRI2 (2 up, 1 down); PMID 23870035, 19460328, 28178273
- DEFB103B: ExTRI2 (8 up, 0 down); PMID 36985716, 23300722, 19523197, 37525428, 26417692, 17617590, 21071608, 21048787 and 1 more
- DEFB114: ExTRI2; PMID 34619281
- DEFB124: ExTRI2 (2 up, 0 down); PMID 24955228
- DEFB4A: ExTRI2 (122 up, 0 down); PMID 21501152, 25481183, 11781391, 26480200, 19523197, 15240151, 20032992, 11207625 and 68 more
- DEFB4B (defensin beta 4B): ExTRI2 (4 up, 0 down); PMID 15494486, 16301652, 10603376, 15272231
- DGAT2: ExTRI2; PMID 36096355
- DICER1: ExTRI2; PMID 34658787, 37278925, 33093650, 25823824
- DIO2: ExTRI2 (2 up, 0 down); PMID 16728495
- DKK1: ExTRI2; PMID 32468044, 28579529
- DKK4: ExTRI2; PMID 18508042
- DLGAP5: ExTRI2; PMID 21549688
- DLL1: ExTRI2; PMID 35750470
- DLL4: ExTRI2 (3 up, 0 down); PMID 31165736, 26766040, 26712946
- DMBT1: ExTRI2; PMID 17548659, 20824812
- DMP1: ExTRI2 (3 up, 3 down); PMID 17546045, 26902421, 21062982, 35726215
- DNAJA1: ExTRI2; PMID 37977037
- DNASE1L2 (deoxyribonuclease 1 like 2): ExTRI2; PMID 15203207
- DNM2: ExTRI2 (3 up, 0 down); PMID 25582828, 29744878
- DNMT1: ExTRI2 (9 up, 0 down); PMID 26848521, 25378232, 25015109, 24025864, 28318634, 27259275, 18083845, 23145775 and 3 more
- DNMT3A (DNA methyltransferase 3 alpha): ExTRI2; PMID 29320732
- DNMT3B: ExTRI2 (4 up, 0 down); PMID 27223069
- DPP4: ExTRI2 (2 up, 0 down); PMID 28179397, 32956626, 36228975
- DRAM1: ExTRI2; PMID 32265434
- DRD1: ExTRI2 (3 up, 0 down); PMID 36410273
- DRD2: ExTRI2 (2 up, 0 down); PMID 17317773, 11818506, 17869311, 22232965, 18354387, 17960767, 30114693
- DSC2: ExTRI2; PMID 23652796
- DTX1: ExTRI2; PMID 21983543
- DUOX1: ExTRI2 (2 up, 0 down); PMID 33658823, 22234502
- DUOX2 (dual oxidase 2): ExTRI2 (9 up, 0 down); PMID 18523147, 23296709, 31548328, 24352801, 33658823, 22234502
- DUOXA2: ExTRI2; PMID 31548328
- DUSP1: ExTRI2 (5 up, 3 down); PMID 18508759, 22178882, 31376731, 22171160, 22330073, 21718312, 19553005, 23637839 and 1 more
- DUSP19: ExTRI2; PMID 31813339
- DUSP2: ExTRI2 (2 up, 0 down); PMID 29534174, 16497877, 11279141
- DYNC1H1: ExTRI2; PMID 16973969
- DYRK1A: ExTRI2; PMID 35917097
- E2F2: ExTRI2; PMID 37313303
- EBF1: ExTRI2; PMID 18505785
- EBI3: ExTRI2 (9 up, 0 down); PMID 15728491, 17947455, 37310504, 15793300, 35223841, 16639698, 34069352
- EBP: ExTRI2 (3 up, 0 down); PMID 9212164
- EDA: ExTRI2 (2 up, 0 down); PMID 31923415, 33594251
- EDAR: ExTRI2 (2 up, 0 down); PMID 11882293, 19619491
- EDARADD (EDAR associated via death domain): ExTRI2; PMID 28024466, 37838280
- EDN1: ExTRI2 (53 up, 4 down); PMID 33245410, 27391329, 12670494, 12871749, 15855633, 36358633, 26342031, 23018104 and 39 more
- EDNRB: ExTRI2 (2 up, 0 down); PMID 12522118
- EFHD2: ExTRI2 (2 up, 0 down); PMID 23700395, 19693767
- EFNA1: ExTRI2 (2 up, 0 down); PMID 12213581, 11278471
- EGF: ExTRI2 (2 up, 0 down); PMID 20035721, 37015904, 36343453
- EGFL7: ExTRI2; PMID 27650497, 36072982
- EGFR: ExTRI2 (24 up, 0 down); PMID 12469217, 27573547, 20410275, 32881844, 26895469, 31841993, 15115657, 15177893 and 20 more
- EGLN1: ExTRI2; PMID 25635047
- EGLN3: ExTRI2 (3 up, 0 down); PMID 28054119, 22948157, 33749901, 33896237
- EGOT: ExTRI2; PMID 33789981
- EGR1: ExTRI2 (18 up, 2 down); PMID 17967787, 28881635, 31489800, 25553923, 10399797, 15616591, 21983014, 17257596 and 8 more
- EGR2: ExTRI2 (5 up, 0 down); PMID 25553923, 26635523, 23485457, 33011290
- EGR3: ExTRI2 (4 up, 0 down); PMID 23485457, 33011290, 34038062
- EHD1: ExTRI2; PMID 29549343
- EHF: ExTRI2 (2 up, 0 down); PMID 35986089, 18475289
- EHMT2: ExTRI2; PMID 32477831
- EIF2AK2: ExTRI2 (5 up, 0 down); PMID 22873641, 34274364, 26906558, 23946454, 10373514, 9029159
- EIF3J: ExTRI2 (2 up, 0 down); PMID 37515335
- EIF4E (eukaryotic translation initiation factor 4E): ExTRI2 (3 up, 0 down); PMID 26397141, 23467026, 14645512
- ELF3: ExTRI2 (8 up, 0 down); PMID 29550824, 12746898, 11036073, 35792833, 18475289, 23687337, 10049594
- ELK1: ExTRI2 (5 up, 0 down); PMID 15314185, 17724016, 20554912, 18752500, 25004251
- ELOVL2: ExTRI2; PMID 37920878
- ELOVL7: ExTRI2; PMID 37251958
- ENAH: ExTRI2 (6 up, 0 down); PMID 36711751, 37024946
- ENG: ExTRI2; PMID 30753095, 9845534
- ENO2 (enolase 2): ExTRI2; PMID 37935328
- ENTPD1: ExTRI2; PMID 26549640
- EOMES: ExTRI2 (5 up, 0 down); PMID 26243725, 28193872, 27324129
- EPAS1: ExTRI2 (13 up, 0 down); PMID 27373423, 34342085, 31251999, 26647960, 30405206, 29747385, 23713977, 30096845 and 5 more
- EPHA1: ExTRI2 (2 up, 0 down); PMID 37700193, 33199830
- EPHA4: ExTRI2; PMID 36866759, 25190507
- EPHB2: ExTRI2 (2 up, 0 down); PMID 24277482, 26492598, 24503541
- ERAP2: ExTRI2; PMID 20103633
- ERBB2: ExTRI2 (11 up, 0 down); PMID 23346199, 19138055, 15743888, 28820056, 23065756, 21757288, 9188464, 15087380 and 1 more
- ERBB3: ExTRI2 (2 up, 0 down); PMID 26595522, 32206115
- EREG: ExTRI2 (3 up, 1 down); PMID 36202915, 27808402, 25450861, 12221085, 37227084
- ERVW-1: ExTRI2 (2 up, 0 down); PMID 17258784, 23028727
- ESM1: ExTRI2; PMID 24340011
- ETS1: ExTRI2 (5 up, 0 down); PMID 23552426, 37087499, 32612120, 31396656, 32435511
- ETV1: ExTRI2; PMID 31966787
- ETV6 (ETS variant transcription factor 6): ExTRI2; PMID 35306921
- EZH1: ExTRI2; PMID 36005299, 30228822
- EZH2: ExTRI2 (4 up, 1 down); PMID 25255445, 30716533, 36263173, 36005299, 22593192, 26773042, 19657361
- F11R: ExTRI2 (4 up, 3 down); PMID 31004933, 36214988, 21703019, 20932985, 25959385
- F2: ExTRI2; PMID 15555528
- F2RL1: ExTRI2; PMID 21871560
- F2RL3: ExTRI2; PMID 21164077
- F3: ExTRI2 (64 up, 2 down); PMID 12753293, 23467542, 15311157, 19620400, 15242552, 9488397, 18575745, 19167713 and 65 more
- F7: ExTRI2; PMID 12697128
- FABP4: ExTRI2 (7 up, 1 down); PMID 37553521, 11108735, 26687459, 23048071, 36070137, 26492950, 21406501
- FABP5: ExTRI2 (2 up, 0 down); PMID 37414211, 20424164, 25147052, 33837625
- FABP6 (fatty acid binding protein 6): ExTRI2; PMID 17909007
- FADD: ExTRI2 (2 up, 0 down); PMID 28779128, 25123132
- FANCD2: ExTRI2 (3 up, 1 down); PMID 23538752, 25838973, 24040035, 19934314, 23764397
- FAS: ExTRI2 (50 up, 7 down); PMID 12398896, 16784892, 23604035, 29526802, 15382040, 22669972, 22653339, 21278794 and 42 more
- FASLG: ExTRI2 (86 up, 2 down); PMID 30003828, 10508269, 20203265, 25261795, 9873041, 10092076, 9759866, 9525905 and 60 more
- FASN: ExTRI2; PMID 36096355, 25674239
- FBXO32: ExTRI2 (9 up, 0 down); PMID 28930190, 17131360, 35448536, 23038752, 24453411, 32843684, 16928772, 21300557 and 2 more
- FCAMR: ExTRI2 (3 up, 0 down); PMID 19682689
- FCER2: ExTRI2 (12 up, 1 down); PMID 15469741, 16326421, 12872985, 9796920, 17140663, 9366415, 17513763, 8977198 and 1 more
- FCGR1A: ExTRI2 (2 up, 0 down); PMID 16516295, 9748323
- FCGR2B: ExTRI2 (2 up, 0 down); PMID 28960214, 17878340
- FCRL5: ExTRI2 (2 up, 0 down); PMID 27065451
- FEN1: ExTRI2; PMID 31467180
- FFAR2: ExTRI2; PMID 25298143
- FGB: ExTRI2 (3 up, 0 down); PMID 15530472, 17189875, 25265579
- FGF16: ExTRI2 (4 up, 0 down); PMID 20097674
- FGF2: ExTRI2 (31 up, 2 down); PMID 23232059, 22872788, 31088682, 15142448, 23331079, 22323467, 18234850, 26811540 and 14 more
- FGF23: ExTRI2 (5 up, 0 down); PMID 25458698, 25739891, 26773502, 30504710
- FGF4: ExTRI2; PMID 31658764
- FGF8: ExTRI2; PMID 16683270
- FGFBP1: ExTRI2 (3 up, 2 down); PMID 23104116, 28710602, 24938357
- FGFR1: ExTRI2; PMID 37867436
- FGFR3: ExTRI2; PMID 33100272
- FGG: ExTRI2; PMID 17543500, 25265579
- FGL2: ExTRI2 (3 up, 0 down); PMID 23432784, 26482204, 35749999
- FKBP5: ExTRI2 (2 up, 0 down); PMID 24500711, 31113877
- FLOT2: ExTRI2 (2 up, 0 down); PMID 32143670, 26206082
- FLT3 (fms related receptor tyrosine kinase 3): ExTRI2; PMID 22566605
- FLT3LG (fms related receptor tyrosine kinase 3 ligand): ExTRI2; PMID 24764515
- FLT4: ExTRI2 (13 up, 0 down); PMID 19901262, 27639612, 34670407, 21166921, 27203545, 30381665, 25190507, 28598999
- FMN2: ExTRI2; PMID 23375502
- FN1 (fibronectin 1): ExTRI2 (63 up, 5 down); PMID 20378855, 24222127, 11027516, 22223884, 17065349, 36316415, 36672142, 18064631 and 45 more
- FOS: ExTRI2 (36 up, 0 down); PMID 15314185, 15155743, 24386331, 34452995, 23553791, 34089814, 34566650, 35453507 and 40 more
- FOXC1: ExTRI2 (3 up, 0 down); PMID 28629477, 22249250
- FOXC2: ExTRI2 (2 up, 0 down); PMID 25289898, 12221085
- FOXD1: ExTRI2; PMID 30792394
- FOXF2: ExTRI2; PMID 12221085
- FOXK2: ExTRI2; PMID 31281520
- FOXM1: ExTRI2 (2 up, 1 down); PMID 32080887, 29472532, 36943641
- FOXP3: ExTRI2 (36 up, 10 down); PMID 19701891, 22576743, 21508258, 20064449, 19845758, 35174623, 26163261, 28038358 and 27 more
- FSCN1: ExTRI2 (28 up, 0 down); PMID 24527098, 26362504, 21937440, 25213863, 35158803, 21300980, 3112660, 31239273 and 5 more
- FSHR: ExTRI2 (2 up, 0 down); PMID 31102283, 34971586
- FSTL1: ExTRI2 (2 up, 0 down); PMID 19109154, 23989979
- FTH1 (ferritin heavy chain 1): ExTRI2 (13 up, 1 down); PMID 18931039, 16611629, 25766329, 19258503, 24066693, 15537542, 19829748, 15611622 and 3 more
- FTMT: ExTRI2 (2 up, 0 down); PMID 7797515, 25624418, 32455741
- FTO: ExTRI2; PMID 31239444
- FURIN: ExTRI2 (2 up, 0 down); PMID 20980434
- FUT1: ExTRI2; PMID 21365246
- FUT2: ExTRI2 (2 up, 0 down); PMID 21365246, 37007789
- FUT3: ExTRI2 (2 up, 0 down); PMID 28973293
- FUT4: ExTRI2 (5 up, 0 down); PMID 26094873, 35625673, 29208566, 21365246
- FUT5: ExTRI2 (2 up, 0 down); PMID 28973293
- FUT6: ExTRI2 (2 up, 0 down); PMID 28973293
- FXYD5: ExTRI2; PMID 31867269, 18263667
- FYN: ExTRI2; PMID 32998341
- FZD1: ExTRI2; PMID 28276104, 20667980
- G0S2: ExTRI2; PMID 19706769
- G3BP1: ExTRI2; PMID 22447108
- G6PD: ExTRI2 (6 up, 0 down); PMID 33041664, 33292264, 8356804
- GAD1: ExTRI2; PMID 33542926
- GADD45B: ExTRI2 (20 up, 3 down); PMID 26441517, 12162804, 15797874, 21796632, 23329662, 16167336, 18576389, 15642734 and 21 more
- GAL: ExTRI2; PMID 21352816
- GALR1: ExTRI2 (4 up, 0 down); PMID 9928160, 10801272, 15475749
- GAS7: ExTRI2 (2 up, 0 down); PMID 28895026
- GATA3: ExTRI2 (8 up, 0 down); PMID 20660789, 20937549, 11135577, 32461377, 28842936, 19686049, 23184953, 15039422 and 3 more
- GATA4: ExTRI2; PMID 36860162
- GBA2: ExTRI2; PMID 30651583
- GBP1: ExTRI2 (2 up, 0 down); PMID 14741045, 28592529
- GBP2: ExTRI2; PMID 12221085
- GCH1 (GTP cyclohydrolase 1): ExTRI2 (5 up, 0 down); PMID 15604419, 18423409, 17438682
- GCLC: ExTRI2 (16 up, 5 down); PMID 35298964, 16076490, 20159942, 13679058, 15485876, 28993271, 9626582, 34889562 and 15 more
- GDF10: ExTRI2; PMID 31381959
- GDF15: ExTRI2 (3 up, 0 down); PMID 26752615, 28891811, 15757899, 27771295
- GFAP: ExTRI2 (10 up, 2 down); PMID 16516312, 18055541, 24488095, 31138231, 35386692, 16672668, 24905175, 28236278 and 5 more
- GFPT2: ExTRI2 (2 up, 0 down); PMID 30885209
- GFRA1 (GDNF family receptor alpha 1): ExTRI2 (2 up, 0 down); PMID 27754745, 19188437
- GGT1: ExTRI2; PMID 18996094
- GH1: ExTRI2 (2 up, 0 down); PMID 8515075, 8482532, 1732723, 8496601
- GHRHR: ExTRI2; PMID 32123064
- GJA3: ExTRI2 (2 up, 0 down); PMID 20110337
- GJB2: ExTRI2 (2 up, 0 down); PMID 30710344, 19047647
- GLB1: ExTRI2; PMID 15322231
- GLI1: ExTRI2 (3 up, 0 down); PMID 25252859, 27877222, 22809693, 23548480, 35805202, 31949572
- GLI2: ExTRI2; PMID 30001532
- GLI4: ExTRI2; PMID 35838496
- GLRX: ExTRI2; PMID 27224303
- GLS: ExTRI2 (6 up, 0 down); PMID 37325614, 24122876, 24268627, 37434399, 23219172, 29515166, 20832749
- GLS2: ExTRI2; PMID 37325614
- GLUD1: ExTRI2; PMID 33542926
- GNS: ExTRI2; PMID 30189394
- GOLM1: ExTRI2 (4 up, 0 down); PMID 33540642
- GPBAR1: ExTRI2; PMID 36755021
- GPHB5: ExTRI2 (3 up, 0 down); PMID 19095738
- GPIHBP1: ExTRI2; PMID 31002917
- GPLD1: ExTRI2; PMID 19478552
- GPR68: ExTRI2 (3 up, 0 down); PMID 25856770, 28174749
- GPX4: ExTRI2 (3 up, 0 down); PMID 37944384
- GRIA1: ExTRI2 (2 up, 0 down); PMID 12460558
- GRIN1: ExTRI2 (3 up, 0 down); PMID 14970236
- GRK2: ExTRI2; PMID 24036448
- GRM2: ExTRI2 (4 up, 0 down); PMID 16764720, 23670591
- GRM3: ExTRI2; PMID 16764720
- GRN: ExTRI2 (3 up, 1 down); PMID 29031143, 31454754, 16873554
- GSR: ExTRI2; PMID 33658823
- GSS: ExTRI2 (4 up, 0 down); PMID 22075492, 30326393, 23318928, 22244891
- GSTA1: ExTRI2; PMID 15090468
- GSTK1: ExTRI2 (3 up, 0 down); PMID 25271104, 8770536, 18554678
- GSTO1: ExTRI2; PMID 20435892
- GSTP1: ExTRI2 (4 up, 0 down); PMID 14555224, 15013838, 20387634, 25271104, 15313425
- GUCY2C: ExTRI2; PMID 16618413
- GUSB: ExTRI2 (3 up, 0 down); PMID 29188532
- GYS1: ExTRI2; PMID 37660913
- GZMB: ExTRI2 (3 up, 0 down); PMID 31676069, 16547254, 12700414, 24752302, 35174079
- H2AJ: ExTRI2; PMID 31906036
- HAMP: ExTRI2 (10 up, 2 down); PMID 16494782, 19652026, 21685415, 37625604, 23028567, 27667162, 33835366, 27999284 and 7 more
- HAS1: ExTRI2 (11 up, 0 down); PMID 36719758, 16723203, 33841016, 16258173, 18400745, 17085450, 15905585
- HAS2: ExTRI2 (8 up, 0 down); PMID 31932306, 33841016, 35580697, 32416730, 31273816, 11318944, 17307735, 25183006 and 2 more
- HAS3: ExTRI2 (2 up, 0 down); PMID 28107185, 25843802
- HAVCR2: ExTRI2; PMID 31109341
- HBB: ExTRI2; PMID 7852394, 1618911
- HBEGF: ExTRI2 (5 up, 0 down); PMID 17001310, 22641673, 34022175, 7713868
- HBG1: ExTRI2; PMID 24314748
- HCAR2: ExTRI2 (2 up, 1 down); PMID 25320346, 29066482, 36235813
- HDAC2: ExTRI2 (5 up, 0 down); PMID 29254296, 28783139, 37082996, 37026209
- HDAC7: ExTRI2; PMID 35756932
- HDC: ExTRI2 (2 up, 0 down); PMID 19103154
- HDGF: ExTRI2; PMID 21468425
- HGF: ExTRI2 (8 up, 2 down); PMID 24569592, 29844123, 18937212, 33834669, 25906153, 16497877, 18234850, 11112425 and 4 more
- HIF1A: ExTRI2 (120 up, 3 down); PMID 18393939, 34229478, 19950212, 18432192, 19414801, 15240510, 35365973, 23359428 and 95 more
- HIF3A: ExTRI2 (2 up, 0 down); PMID 25847716, 21069422, 29643458
- HK2: ExTRI2 (4 up, 0 down); PMID 29696133, 33718248, 38044588, 36264688, 23866118
- HK3: ExTRI2; PMID 33980323
- HLA-A: ExTRI2 (3 up, 0 down); PMID 9725221, 18425730, 8265591
- HLA-B: ExTRI2; PMID 9725221
- HLA-C: ExTRI2; PMID 11027342
- HLA-DRA: ExTRI2 (2 up, 0 down); PMID 16619292
- HLA-DRB1: NTNU Curated; PMID 15964798
- HLA-DRB4: ExTRI2 (2 up, 0 down); PMID 17143496, 27110557
- HLA-E: ExTRI2 (2 up, 0 down); PMID 11137213
- HLA-F: ExTRI2 (6 up, 0 down); PMID 25461528, 11137213
- HLA-G: ExTRI2 (7 up, 2 down); PMID 8550813, 17072500, 37450351, 30802770, 11137213, 19758196
- HMGA2: ExTRI2 (2 up, 0 down); PMID 31234706, 35838559
- HMGB1: ExTRI2 (32 up, 10 down); PMID 30887719, 33575082, 31288145, 21617575, 29323707, 25548221, 24447680, 34704526 and 32 more
- HMGCS2: ExTRI2; PMID 28528772
- HMOX1: ExTRI2 (94 up, 22 down); PMID 22488045, 20430013, 27185786, 16181106, 10731581, 25605059, 11454666, 8016102 and 88 more
- HNRNPD: ExTRI2 (3 up, 0 down); PMID 35396527
- HNRNPR: ExTRI2; PMID 12147250
- HOTAIR: ExTRI2 (2 up, 0 down); PMID 30353135, 30635945, 34887871, 31639408, 37967739, 33979709
- HOXA10: ExTRI2; PMID 35553652
- HOXC4: ExTRI2 (4 up, 0 down); PMID 23178148
- HPSE: ExTRI2 (28 up, 1 down); PMID 28478303, 28938567, 27016342, 28490587, 17715045, 19956890, 25727320, 27347307 and 12 more
- HRAS (HRas proto-oncogene, GTPase): ExTRI2; PMID 1598201, 8406494, 29858072
- HRG: ExTRI2; PMID 32929358
- HRH1: ExTRI2; PMID 15576632
- HS3ST3B1: ExTRI2; PMID 26575945
- HSD11B1: ExTRI2 (9 up, 0 down); PMID 23512810, 24086653, 22294469, 24413279
- HSD17B1 (hydroxysteroid 17-beta dehydrogenase 1): ExTRI2; PMID 31992765
- HSD17B4: ExTRI2 (4 up, 0 down); PMID 25448063
- HSD3B2: ExTRI2; PMID 31992765
- HSH2D (hematopoietic SH2 domain containing): ExTRI2; PMID 16547253
- HSP90AA1: ExTRI2 (5 up, 0 down); PMID 17724475, 10760591, 25547980, 25497868, 36343453
- HSP90B1: ExTRI2 (4 up, 0 down); PMID 25803899, 23776506, 18273841
- HSPA1A: ExTRI2 (9 up, 0 down); PMID 20643136, 24041570, 15231513, 21757701, 30981428, 15810080, 33658823, 16806727 and 1 more
- HSPA2: ExTRI2; PMID 20643136
- HSPA4: ExTRI2 (5 up, 4 down); PMID 28450725, 36264363, 15996687, 16998809, 15922746, 14502236, 27460076, 32308041
- HSPA5: ExTRI2 (4 up, 3 down); PMID 30315526, 30968152, 30770792, 37858840, 19736567, 35151644, 34971586, 29849883

Regulator: RELB (RELB proto-oncogene, NF-kB subunit)
